The ATP:ADP Antiporter (AAA) Family (TC 2.A.12)
===============================================

Transporter Classification Database family. Class 2: Electrochemical Potential-driven Transporters; subclass 2.A: Porters (uniporters, symporters, antiporters). Superfamily: Major Facilitator (MFS) Superfamily. 21 transport systems.

2.A.12.1.1  ATP:ADP antiporter (transports ATP and ADP but not dATP, dADP, ddATP or ddADP), Tlc1 (Daugherty et al., 2004)Bacteria ATP/ADP translocase (Tlc1) of Rickettsia prowazekii (spP19568)
  Substrates: ADP, ATP
  Protein: tlcA (P19568) - ADP,ATP carrier protein 1 - Rickettsia prowazekii (strain Madrid E) - 12 TMS - Cell membrane / Multi-pass membrane protein
  PMIDs: 2555259, 9823893, 1904433, 2165754, 9917392

2.A.12.1.2  ATP:ADP antiporter, Npt1 (Tjaden et al. 1999). Also transports NAD as a preferred substrate (Fisher et al. 2013).
  Example: Npt1 of Chlamydia trachomatis (gbAE001281) [Bacteria]
  Substrates: ADP, ATP
  Protein: Q9S6V3 - Npt1 - Chlamydia trachomatis - 12 TMS - Cell membrane / Peripheral membrane protein / Cytoplasmic side
  PMIDs: 9973346

2.A.12.1.3  Nucleotide antiporter (binds and probably transports ATP, dATP, ddATP, ADP, dADP and ddADP (deoxy on the sugar moiety) but not AMP, UTP, CTP or GTP) (Daugherty et al., 2004)BacteriaNucleotide antiporter of Caedibacter caryophilus (CAD29686)
  Substrates: dADP, dATP, ADP, ATP
  Protein: Q842J1 - Nucleotide antiporter - Caedibacter caryophilus - 12 TMS - Apical cell membrane / Multi-pass membrane protein

2.A.12.1.4  The nucleotide (CTP, UTP, GDP) (GTP inhibits but is not transported) (Audia and Winkler, 2006)Bacteria Tlc4 of Rickettsia prowazekii (Q9ZD47)
  Substrates: CTP, GDP, UTP
  Protein: tlcD (Q9ZD47) - ADP,ATP carrier protein 4 - Rickettsia prowazekii (strain Madrid E) - 12 TMS - Cell membrane / Multi-pass membrane protein
  PMIDs: 9823893

2.A.12.1.5  The GTP/GDP transporter, Tlc5 (Audia and Winkler, 2006)Bacteria Tlc5 of Rickettsia prowazekii (O05962)
  Substrates: GDP, GTP
  Protein: tlcE (O05962) - ADP,ATP carrier protein 5 - Rickettsia prowazekii (strain Madrid E) - 12 TMS - Cell membrane / Multi-pass membrane protein
  PMIDs: 9823893, 9274032

2.A.12.1.6  ATP/ADP antiporter, Ntt1 (Haferkamp et al., 2006; Trentmann et al., 2007)BacteriaNtt1 of Candidatus protochlamydia amoebophila (Q6MEM5)
  Substrates: ADP, ATP
  Protein: Q6MEM5 - Probable ADP/ATP translocase aka Ntt1 - Protochlamydia amoebophila (strain UWE25) - 12 TMS - Cell inner membrane / Peripheral membrane protein
  PMIDs: 15073324

2.A.12.1.7  NTP (all four ribonucleoside triphosphates) antiporter, Ntt2 (Haferkamp et a;., 2006)Bacteria Ntt2 of Candidatus protochlamydia amoebophila (Q6MEN4)
  Substrates: CTP, ATP, GTP, UTP
  Protein: Q6MEN4 - Probable ADP/ATP translocase aka Ntt2 - Protochlamydia amoebophila (strain UWE25) - 12 TMS - Cell inner membrane / Peripheral membrane protein
  PMIDs: 15073324

2.A.12.1.8  UTP:H+ symporter, Ntt3 (Haferkamp et al., 2006)BacteriaNtt3 of Candidatus protochlamydia amoebophila (Q6MEN5)
  Substrates: hydron, UTP
  Protein: Q6MEN5 - Probable ADP/ATP translocase aka Ntt3 - Protochlamydia amoebophila (strain UWE25) - 12 TMS - Cell inner membrane / Peripheral membrane protein
  PMIDs: 15073324

2.A.12.1.9  GTP/ATP:H+ symporter, Ntt5 (Haferkamp et al., 2006)BacteriaNtt5 of Candidatus protochlamydia amoebophila (Q6MBI2)
  Substrates: hydron, ATP, GTP
  Protein: Q6MBI2 - Putative ADP/ATP translocase aka Ntt5 - Protochlamydia amoebophila (strain UWE25) - 12 TMS - Cell inner membrane / Peripheral membrane protein
  PMIDs: 15073324

2.A.12.1.10  The microsporidial ATP/ADP exchanger, NTT1 (Km= 11μM; cell surface localized when in the host cell; Tsaousis et al. 2008).
  Example: NTT1 of Encephalitozoon cuniculi (Q8SRA2) [Fungi]
  Substrates: ADP, ATP
  Protein: NTT1 (Q8SRA2) - ADP,ATP carrier protein 1 - Encephalitozoon cuniculi (strain GB-M1) (Microsporidian parasite) - 12 TMS - Cell membrane / Multi-pass membrane protein
  PMIDs: 18449191, 11719806

2.A.12.1.11  The microsporidial ATP/ADP exchanger, NTT2 (Km= 20μM; present in spores; localized to the cell surface; Tsaousis et al., 2008).
  Example: NTT2 of Encephalitozoon cuniculi (Q8SUF9) [Fungi]
  Substrates: ADP, ATP
  Protein: NTT2 (Q8SUF9) - ADP,ATP carrier protein 2 - Encephalitozoon cuniculi (strain GB-M1) (Microsporidian parasite) - 12 TMS - Cell membrane / Multi-pass membrane protein
  PMIDs: 18449191, 11719806

2.A.12.1.12  The microsporidial ATP/ADP exchanger, NTT3 (Km= 24μM; present in mitosomes; Tsaousis et al., 2008).
  Example: NTT3 of Encephalitozoon cuniculi (Q8SUG0) [Fungi]
  Substrates: ADP, ATP
  Protein: NTT3 (Q8SUG0) - ADP,ATP carrier protein 3 - Encephalitozoon cuniculi (strain GB-M1) (Microsporidian parasite) - 12 TMS - Mitosome membrane / Multi-pass membrane protein
  PMIDs: 18449191, 11719806

2.A.12.1.13  The microsporidial ATP/ADP exchanger, NTT4 (Km= 2μM; present on the cell surface when in the host cell; Tsaousis et al., 2008).
  Example: NTT4 of Encephalitozoon cuniculi (Q8SUG7) [Fungi]
  Substrates: ADP, ATP
  Protein: NTT4 (Q8SUG7) - ADP,ATP carrier protein 4 - Encephalitozoon cuniculi (strain GB-M1) (Microsporidian parasite) - 12 TMS - Cell membrane / Multi-pass membrane protein
  PMIDs: 18449191, 11719806

2.A.12.1.14  The nucleotide (ATP/ADP) exchanger NTT1 (Schmitz-Esser et al., 2008) (KMs for ATP and ADP ~ 250 μM)
  Example: NTT1 of Lawsonia intracellularis (B0RZB7) [δ-Proteo-bacteria]
  Substrates: ADP, ATP
  Protein: B0RZB7 - ATP/ADP translocase - Lawsonia intracellularis - 12 TMS - Membrane / Multi-pass membrane protein
  PMIDs: 18606736

2.A.12.1.15  High affinity ATP/ADP antiporter of 469 aas and 12 TMSs, NttA. Probably also transporters other nucleotides with low affinity (Vahling et al. 2010).
  Example: NttA of Liberibacter asiaticus (Citrus greening disease) (Liberobacter asiaticum) [Proteobacteria]
  Substrates: ADP, ATP
  Protein: D0V1N0 - Nucleotide tansporter - Liberibacter asiaticus (Citrus greening disease) - 12 TMS

2.A.12.1.16  ATP:ADP antiporter of 624 aas and 12 TMSs, AATP1. Transports ATP and ADP in a counterflow reaction. The apparent Km value for ATP was reported to be 28 μM (Neuhaus et al. 1997). In Solanum tuberosum (potato), inhibition of the orthologous AATP1 transporter resulted in greater resistance to the soft rot-causing pathogen, Erwinia carotovora subsp. atroseptica (Linke et al. 2002) and the pathogenic fungus, Alternaria solani (Conrath et al. 2003).
  Example: Adenylate translocator-1 (AATP1) of Arabidopsis thaliana (gbZ49227) [Plants]
  Substrates: ADP, ATP
  Protein: AATP1 (Q39002) - ADP,ATP carrier protein 1, chloroplastic - Arabidopsis thaliana (Mouse-ear cress) - 12 TMS - Plastid / Multi-pass membrane protein
  PMIDs: 7589569, 11130712, 14593172, 9025303, 19376835

2.A.12.1.17  Nucleoside triphosphate:H+ symporter. Transports ATP, GTP, CTP and UTP (Tjaden et al. 1999).
  Example: Npt2 of Chlamydia trachomatis (gbAE001323) [Bacteria]
  Substrates: hydron, CTP, ATP, GTP, UTP
  Protein: Q9X9D2 - Npt2 - Chlamydia trachomatis - 12 TMS - Cell membrane / Peripheral membrane protein / Cytoplasmic side
  PMIDs: 9973346

2.A.12.1.18  NAD+:ADP antiporter, Ntt4 (Haferkamp et al., 2006)Bacteria
  Example: Ntt4 of Candidatus Protochlamydia amoeboophila (Q6MDZ0)
  Substrates: ADP, NAD(+)
  Protein: Q6MDZ0 - Ntt4 - Protochlamydia amoebophila (strain UWE25) - 12 TMS - Cell inner membrane / Multi-pass membrane protein
  PMIDs: 15073324
  Pfam: PF07690

2.A.12.1.19  Chloroplast inner envelope ATP/ADP antiporter, AATP2, of 618 aas and 12 TMSs. The apparent Km values for ATP and ADP were reported to be 22 μM and 20 μM, respectively. (Möhlmann et al. 1998).
  Example: AATP2 of Arabidopsis thaliana (Mouse-ear cress)
  Substrates: ADP, ATP
  Protein: AATP2 (P92935) - ADP,ATP carrier protein 2, chloroplastic - Arabidopsis thaliana (Mouse-ear cress) - 12 TMS - Plastid / Multi-pass membrane protein

2.A.12.2.1  AAA family homologue of 927 aas with an N-terminal 12 TMS MFS domain and a C-terminal fairly hydrophilic "lipodomain" not recognized by CDD.
  Example: AAA family homologue of Chlamydia trachomatis [Chlamydiae]
  Protein: L0TV08 - Uncharacterized protein - Chlamydia trachomatis D/SotonD1 - 12 TMS

2.A.12.2.2  AAA family member of 878 aas with an N-terminal 12 TMS MFS domain and a long (~450 aa) hydrophilic extension containing at least one internal HEAT_2 domain.
  Example: AAA family member of Novosphingobium sp. PP1Y [Proteobacteria]
  Protein: F6IN47 - ATP/ADP translocase-like protein - Novosphingobium sp. PP1Y - 12 TMS